Data on one enzyme class from the literature (BRENDA) (part 7 of 22)

Cofactors (continued):
- FAD (wild-type, 0.7 mol per mol of subunit, mutant C147A, 0.3 mol per mol of subunit); Saccharolobus solfataricus [Ruocco 2004]
- flavin (in the sequence, PhTrxR appears to be the subfamily of flavoprotein reductase flavoprotein); Pyrococcus horikoshii [Kashima 2003]
- NAD+; Staphylococcus aureus [Mikheyeva 2019]
- NADH; Homo sapiens, Mus musculus, Medicago truncatula, Entamoeba histolytica, Solanum lycopersicum, Deinococcus radiophilus, Staphylococcus aureus [Nalvarte 2004, Gray 2007, Alkhalfioui 2006, Arias 2012, Dai 2011, Seo 2010, Mikheyeva 2019, Montrichard 2019]
- NADH (about 1% of the catalytic effciency with NADPH, truncated mutant); Euglena gracilis [Tamaki 2015]
- NADH (about 2.5% of the activity with NADPH); Euglena gracilis [Tamaki 2015]
- NADH (as active as NADPH in reduction of ubiquinone-10); Homo sapiens, Rattus norvegicus, Bos taurus [Xia 2003]
- NADH (the enzyme shows a preference for NADH over NADPH); Thermotoga maritima [Yang 2010b]
- NADH (wild-type and mutants); Escherichia coli [Reynolds 2000]
- NADP+; Spinacia oleracea, Daucus carota, Escherichia coli, Saccharolobus solfataricus, Mus musculus, Schistosoma mansoni, Saccharomyces cerevisiae, Arabidopsis thaliana, Hordeum vulgare subsp. vulgare, Pyrococcus furiosus, Pyrococcus horikoshii, Staphylococcus aureus [Florencio 1988, Johnson 1987, Lennon 1996, Ruggiero 2005, Biterova 2005, Ruocco 2004, Angelucci 2010, Oliveira 2010, Kirkensgaard 2014, Kashima 2003, Mikheyeva 2019, Cejudo 2021]
- NADP+ (contains 6 NADP+ molecules); Rattus norvegicus [Cheng 2009]
- NADPH; Escherichia coli, Bos taurus, Homo sapiens, Corynebacterium nephridii, Spinacia oleracea, Daucus carota, Cavia porcellus, Saccharomyces cerevisiae, Allochromatium vinosum, Rattus norvegicus, Mus musculus, Triticum aestivum, Euglena gracilis, Plasmodium falciparum, Drosophila melanogaster, Mycobacterium leprae, Aeropyrum pernix, Anopheles gambiae, Fasciola hepatica, Taenia crassiceps, Brevibacillus choshinensis, Medicago truncatula, Caenorhabditis elegans, Thermoplasma acidophilum, Sus scrofa, Arabidopsis sp., Entamoeba histolytica, Lactiplantibacillus plantarum, Hordeum vulgare, Schistosoma mansoni, Thermosynechococcus vestitus, Saccharolobus solfataricus, Acidithiobacillus ferrooxidans, Staphylococcus aureus, Emiliania huxleyi, Neisseria gonorrhoeae, Arabidopsis thaliana, Plasmodium berghei, Haemonchus contortus, Chironomus riparius, Thermotoga maritima, Deinococcus radiophilus, Nicotiana benthamiana, Leptospira interrogans serovar Copenhageni, Meleagris gallopavo, Pyrococcus furiosus, Thermococcus onnurineus [Pigiet 1977, Lundström 1990, Gleason 1990, Schallreuter 1989a, McFarlan 1989, Schallreuter 1989b, Schallreuter 1989c, Prongay 1989, Schallreuter 1988, Florencio 1988, Russel 1985, Johnson 1987, Schallreuter 1986, O'Donnell 1985, Gibson 1985, Johnson 1984, Luthman 1982, Grankvist 1982, Lik-Shing Tsang 1981, Holmgren 1980, Suske 1979, Munavalli 1975, Berglund 1975, Speranza 1973, Moore 1964]
- NADPH; further papers [Lennon 1996, Oblong 1993, Wang 1996, Martinez-Galisteo 1995, Krnajski 2000, Liu 1997, Tamura 1996, Arner 1995, Zhong 2000, Gilberger 1997, Nordberg 1998, Sun 2001, Veine 1998, Gromer 2002, Van den Berg 2001, Missirlis 2002, Lundstroem-Ljung 1995, Watabe 1999, Wang 1998, Jeon 2002, Bauer 2003a, Nalvarte 2004, Xia 2003, Bauer 2003b, Fernandes 2005]
- NADPH; further papers [Maggioli 2004, Rendon 2004, Tanaka 2004, Gray 2007, Alkhalfioui 2006, Eckenroth 2007a, Cheng 2007, Eckenroth 2007b, Hernandez 2008, Hu 2007, Qiu 2008, Liu 2008, Wang 2008, Chew 2008, Stenbaek 2008, Arias 2007, Marzano 2007, Arias 2008, Sordillo 2007, Serrano 2007, Reyes 2008, Shahpiri 2008, Angelucci 2008, Zhang 2008b, Sueoka 2009]
- NADPH; further papers [Huang 2008, Lacey 2008, Conrad 2009, Arner 2009, Zhang 2009, Ruggiero 2009, Du 2009, Wang 2009, Volonte 2009, Rengby 2009, Eriksson 2009, Chew 2010, Ballal 2010, Araie 2008, Potter 2009, Greetham 2009, Kirchsteiger 2009, Perez-Ruiz 2009b, Hondal 2011, Tibodeau 2009, Liu 2009, Holmgren 2010, Turanov 2010a, Stoner 2009, Damdimopoulou 2009]
- NADPH; further papers [Singh 2009, Wagner 2010, Sorrentino 2011, Javvadi 2010, Vergara 2010, Carvalho 2011, Myers 2009, Prast-Nielsen 2010, Mandal 2010, Lo 2009, Kapoor 2009, Rigobello 2010, Turanov 2010b, Yan 2009, Hudson 2010, Lepistoe 2009, Negri 2010, Jacquot 2009, Kapoor 2011, Snider 2010, Wulff 2011, Yuan 2010, Nair 2012, Yang 2010b, Seo 2010]

Enzyme: EC 1.8.1.9: thioredoxin-disulfide reductase.

References:
[Pigiet 1977] Pigiet, V.P.; Conley, R.R. Purification of thioredoxin, thioredoxin reductase, and glutathione reductase by affinity chromatography (1977), J. Biol. Chem., 252, 6367-6372.
[Lundström 1990] Lundström, J.; Holmgren, A. Protein disulfide-isomerase is a substrate for thioredoxin reductase and has thioredoxin-like activity (1990), J. Biol. Chem., 265, 9114-9120.
[Gleason 1990] Gleason, F.K.; Lim, C.J.; Gerami-Nejad, M.; Fuchs, J.A. Characterization of Escherichia coli thioredoxins with altered active site residues (1990), Biochemistry, 29, 3701-3709.
[Schallreuter 1989a] Schallreuter, K.U.; Wood, J.M. Calcium regulates thioredoxin reductase in human metastatic melanoma (1989), Biochim. Biophys. Acta, 997, 242-247.
[McFarlan 1989] McFarlan, S.C.; Hogenkamp, H.P.C.; Eccleston, E.D.; Howard, J.B.; Fuchs, J.A. Purification, characterization and revised amino acid sequence of a second thioredoxin from Corynebacterium nephridii [published erratum appears in Eur J Biochem 1989 Apr 1;180(3):603] (1989), Eur. J. Biochem., 179, 389-398.
[Schallreuter 1989b] Schallreuter, K.U.; Pittelkow, M.R.; Wood, J.M. EF-Hands calcium binding regulates the thioredoxin reductase/thioredoxin electron transfer in human keratinocytes (1989), Biochem. Biophys. Res. Commun., 162, 1311-1316.
[Schallreuter 1989c] Schallreuter, K.U.; Wood, J.M. The stereospecific suicide inhibition of human melanoma thioredoxin reductase by 13-cis-retinoic acid (1989), Biochem. Biophys. Res. Commun., 160, 573-579.
[Prongay 1989] Prongay, A.J.; Engelke, D.R.; Williams, C.H. Characterization of two active site mutations of thioredoxin reductase from Escherichia coli [published erratum appears in J Biol Chem 1989 Jul 15;264(20):12113] (1989), J. Biol. Chem., 264, 2656-2664.
[Schallreuter 1988] Schallreuter, K.U.; Wood, J.M. The activity and purification of membrane-associated thioredoxin reductase from human metastatic melanotic melanoma (1988), Biochim. Biophys. Acta, 967, 103-109.
[Florencio 1988] Florencio, F.J.; Yee, B.C.; Johnson, T.C.; Buchanan, B. An NADP/thioredoxin system in leaves: purification and characterization of NADP-thioredoxin reductase and thioredoxin h from spinach (1988), Arch. Biochem. Biophys., 266, 496-507.
[Russel 1985] Russel, M.; Model, P. Direct cloning of the trxB gene that encodes thioredoxin reductase (1985), J. Bacteriol., 163, 238-242.
[Johnson 1987] Johnson, T.C.; Cao, R.Q.; Kung, J.E.; Buchanan, B.B. Thioredoxin and NADP-thioredoxin reductase from cultured carrot cells (1987), Planta, 171, 321-331.
[Schallreuter 1986] Schallreuter, K.U.; Wood, J.M. The role of thioredoxin reductase in the reduction of free radicals at the surface of the epidermis (1986), Biochem. Biophys. Res. Commun., 136, 630-637.
[O'Donnell 1985] O'Donnell, M.E.; Williams, C.H. Reaction of both active site thiols of reduced thioredoxin reductase with N-ethylmaleimide (1985), Biochemistry, 24, 7617-7621.
[Gibson 1985] Gibson, R.M.; Large, P.J. The involvement of thioredoxin and thioredoxin reductase in the dimethyl sulphoxide reductase system of Saccharomyces cerevisiae (1985), FEMS Microbiol. Lett., 26, 89-94.
[Johnson 1984] Johnson, T.C.; Crawford, N.A.; Buchanan, B.B. Thioredoxin system of the photosynthetic anaerobe Chromatium vinosum (1984), J. Bacteriol., 158, 1061-1069.
[Luthman 1982] Luthman, M.; Holmgren, A. Rat liver thioredoxin and thioredoxin reductase: purification and characterization (1982), Biochemistry, 21, 6628-6633.
[Grankvist 1982] Grankvist, K.; Holmgren, A.; Luthman, M.; Täljedal, I.B. Thioredoxin and thioredoxin reductase in pancreatic islets may participate in diabetogenic free-radical production (1982), Biochem. Biophys. Res. Commun., 107, 1412-1418.
[Lik-Shing Tsang 1981] Lik-Shing Tsang, M.; Weatherbee, J.A. Thioredoxin, glutaredoxin, and thioredoxin reductase from cultured HeLa cells (1981), Proc. Natl. Acad. Sci. USA, 78, 7478-7482.
[Holmgren 1980] Holmgren, A.; Lyckeborg, C. Enzymatic reduction of alloxan by thioredoxin and NADPH-thioredoxin reductase (1980), Proc. Natl. Acad. Sci. USA, 77, 5149-5152.
[Suske 1979] Suske, G.; Wagner, W.; Follmann, H. NADPH-dependent thioredoxin reductase and a new thioredoxinn from wheat (1979), Z. Naturforsch. C, 34, 214-221.
[Munavalli 1975] Munavalli, S.; Parker, D.V.; Hamilton, F.D. Identification of NADPH-thioredoxin reductase system in Euglena gracillis (1975), Proc. Natl. Acad. Sci. USA, 72, 4233-4237.
[Berglund 1975] Berglund, O.; Holmgren, A. Thioredoxin reductase-mediated hydrogen transfer from Escherichia coli thioredoxin-(SH)2 to phage T4 thioredoxin-S2 (1975), J. Biol. Chem., 250, 2778-2782.
[Speranza 1973] Speranza, M.L.; Ronchi, S.; Minchiotti, L. Purification and characterization of yeast thioredoxin reductase (1973), Biochim. Biophys. Acta, 327, 274-281.
[Moore 1964] Moore, E.C.; Reichard, P.; Thelander, L. Enzymatic synthesis of desoxyribonucleotides. V. Purification and properties of thioredoxin reductase from Escherichia coli B (1964), J. Biol. Chem., 239, 3445-3452.
[Lennon 1996] Lennon, B.W.; Williams, C.H., Jr. Enzyme-monitored turnover of Escherichia coli thioredoxin reductase: insights for catalysis (1996), Biochemistry, 35, 4704-4712.
[Oblong 1993] Oblong, J.E.; Gasdaska, P.Y.; Sherrill, K.; Powis, G. Purification of human thioredoxin reductase: properties and characterization by absorption and circular dichroism spectroscopy (1993), Biochemistry, 32, 7271-7277.
[Wang 1996] Wang, P.F.; Veine, D.M.; Ahn, S.H.; Williams, C.H., Jr. A stable mixed disulfide between thioredoxin reductase and its substrate, thioredoxin: preparation and characterization (1996), Biochemistry, 35, 4812-4819.
[Martinez-Galisteo 1995] Martinez-Galisteo, E.; Padilla, C.A.; Holmgren, A.; Barcena, J.A. Characterization of mammalian thioredoxin reductase, thioredoxin and glutaredoxin by immunochemical methods (1995), Comp. Biochem. Physiol. B, 111, 17-25.
[Krnajski 2000] Krnajski, Z.; Gilberger, T.W.; Walter, R.D.; Muller, S. Intersubunit interactions in Plasmodium falciparum thioredoxin reductase (2000), J. Biol. Chem., 275, 40874-40878.
[Liu 1997] Liu, S.Y.; Stadtman, T. Heparin-binding properties of selenium-containing thioredoxin reductase from HeLa cells and human lung adenocarcinoma cells (1997), Proc. Natl. Acad. Sci. USA, 94, 6138-6141.
[Tamura 1996] Tamura, T.; Stadtman, T.C. A new selenoprotein from human lung adenocarcinoma cells: purification, properties, and thioredoxin reductase activity (1996), Proc. Natl. Acad. Sci. USA, 93, 1006-1011.
[Arner 1995] Arner, E.S.J.; Bjoernstedt, M.; Holmgren, A. 1-Chloro-2,4-dinitrobenzene is an irreversible inhibitor of human thioredoxin reductase. Loss of thioredoxin disulfide reductase activity is accompanied by a large increase in NADPH oxidase activity (1995), J. Biol. Chem., 270, 3479-3482.
[Zhong 2000] Zhong, L.; Holmgren, A. Essential role of selenium in the catalytic activities of mammalian thioredoxin reductase revealed by characterization of recombinant enzymes with selenocysteine mutations (2000), J. Biol. Chem., 275, 18121-18128.
[Gilberger 1997] Gilberger, T.W.; Walter, R.D.; Muller, S. Identification and characterization of the functional amino acids at the active site of the large thioredoxin reductase from Plasmodium falciparum (1997), J. Biol. Chem., 272, 29584-29589.
[Nordberg 1998] Nordberg, J.; Zhong, L.; Holmgren, A.; Arner, E.S.J. Mammalian thioredoxin reductase is irreversibly inhibited by dinitrohalobenzenes by alkylation of both the redox active selenocysteine and its neighboring cysteine residue (1998), J. Biol. Chem., 273, 10835-10842.
[Sun 2001] Sun, Q.A.; Zappacosta, F.; Factor, V.M.; Wirth, P.J.; Hatfield, D.L.; Gladyshev, V.N. Heterogeneity within animal thioredoxin reductases. Evidence for alternative first exon splicing (2001), J. Biol. Chem., 276, 3106-3114.
[Veine 1998] Veine, D.M.; Mulrooney, S.B.; Wang, P.F.; Williams, C.H., Jr. Formation and properties of mixed disulfides between thioredoxin reductase from Escherichia coli and thioredoxin: evidence that cysteine-138 functions to initiate dithiol-disulfide interchange and to accept the reducing equivalent from reduced flavin (1998), Protein Sci., 7, 1441-1450.
[Gromer 2002] Gromer, S.; Gross, J.H. Methylseleninate is a substrate rather than an inhibitor of mammalian thioredoxin reductase: implications for the antitumor effects of selenium (2002), J. Biol. Chem., 277, 9701-9706.
[Van den Berg 2001] Van den Berg, P.A.W.; Mulrooney, S.B.; Gobets, B.; van Stokkum, I.H.M.; van Hoek, A.; Williams, C.H., Jr.; Visser, A.J.W.G. Exploring the conformational equilibrium of E. coli thioredoxin reductase: characterization of two catalytically important states by ultrafast flavin fluorescence spectroscopy (2001), Protein Sci., 10, 2037-2049.
[Missirlis 2002] Missirlis, F.; Ulschmid, J.K.; Hirosawa-Takamori, M.; Gronke, S.; Schafer, U.; Becker, K.; Phillips, J.P.; Jackle, H. Mitochondrial and cytoplasmic thioredoxin reductase variants encoded by a single Drosophila gene are both essential for viability (2002), J. Biol. Chem., 277, 11521-11526.
[Reynolds 2000] Reynolds, C.M.; Poole, L.B. Attachment of the N-terminal domain of Salmonella typhimurium AhpF to Escherichia coli thioredoxin reductase confers AhpC reductase activity but does not affect thioredoxin reductase activity (2000), Biochemistry, 39, 8859-8869.
[Lundstroem-Ljung 1995] Lundstroem-Ljung, J.; Birnbach, U.; Rupp, K.; Soeling, H.D.; Holmgren, A. Two resident ER-proteins, CaBP1 and CaBP2, with thioredoxin domains, are substrates for thioredoxin reductase: comparison with protein disulfide isomerase (1995), FEBS Lett., 357, 305-308.
[Watabe 1999] Watabe, S.; Makino, Y.; Ogawa, K.; Hiroi, T.; Yamamoto, Y.; Takahashi, S.Y. Mitochondrial thioredoxin reductase in bovine adrenal cortex its purification, properties, nucleotide/amino acid sequences, and identification of selenocysteine (1999), Eur. J. Biochem., 264, 74-84.
[Wang 1998] Wang, P.F.; Marcinkeviciene, J.; Williams, C.H., Jr.; Blanchard, J.S. Thioredoxin Reductase-Thioredoxin Fusion Enzyme from Mycobacterium leprae: Comparison with the Separately Expressed Thioredoxin Reductase (1998), Biochemistry, 37, 16378-16389.
[Jeon 2002] Jeon, S.J.; Ishikawa, K. Identification and characterization of thioredoxin and thioredoxin reductase from Aeropyrum pernix K1 (2002), Eur. J. Biochem., 269, 5423-5430.
[Bauer 2003a] Bauer, H.; Gromer, S.; Urbani, A.; Schnölzer, M.; Schirmer, R.H.; Müller, H.M. Thioredoxin reductase from the malaria mosquito Anopheles gambiae (2003), Eur. J. Biochem., 270, 4272-4281.
[Nalvarte 2004] Nalvarte, I.; Damdimopoulos, A.E.; Spyrou, G. Human mitochondrial thioredoxin reductase reduces cytochrome c and confers resistance to complex III inhibition (2004), Free Radic. Biol. Med., 36, 1270-1278.
[Xia 2003] Xia, L.; Nordman, T.; Olsson, J.M.; Damdimopoulos, A.; Bjorkhem-Bergman, L.; Nalvarte, I.; Eriksson, L.C.; Arner, E.S.; Spyrou, G.; Bjornstedt, M. The mammalian cytosolic selenoenzyme thioredoxin reductase reduces ubiquinone. A novel mechanism for defense against oxidative stress (2003), J. Biol. Chem., 278, 2141-2146.
[Bauer 2003b] Bauer, H.; Massey, V.; Arscott, L.D.; Schirmer, R.H.; Ballou, D.P.; Williams, C.H., Jr. The mechanism of high Mr thioredoxin reductase from Drosophila melanogaster (2003), J. Biol. Chem., 278, 33020-33028.
[Fernandes 2005] Fernandes, A.P.; Fladvad, M.; Berndt, C.; Andresen, C.; Lillig, C.H.; Neubauer, P.; Sunnerhagen, M.; Holmgren, A.; Vlamis-Gardikas, A. A novel monothiol glutaredoxin (GRX4) from Escherichia coli can serve as a substrate for thioredoxin reductase (2005), J. Biol. Chem., 280, 24544-24552.
[Maggioli 2004] Maggioli, G.; Piacenza, L.; Carambula, B.; Carmona, C. Purification, characterization, and immunolocalization of a thioredoxin reductase from adult (2004), J. Parasitol., 90, 205-211.
[Rendon 2004] Rendon, J.L.; del Arenal, I.P.; Guevara-Flores, A.; Uribe, A.; Plancarte, A.; Mendoza-Hernandez, G. Purification, characterization and kinetic properties of the multifunctional thioredoxin-glutathione reductase from Taenia crassiceps metacestode (cysticerci) (2004), Mol. Biochem. Parasitol., 133, 61-69.
[Tanaka 2004] Tanaka, R.; Kosugi, K.; Mizukami, M.; Ishibashi, M.; Tokunaga, H.; Tokunaga, M. Expression and purification of thioredoxin (TrxA) and thioredoxin reductase (TrxB) from Brevibacillus choshinensis (2004), Protein Expr. Purif., 37, 385-391.
[Ruggiero 2005] Ruggiero, A.; Ruocco, M.R.; Grimaldi, P.; Arcari, P.; Masullo, M.; Zagari, A.; Vitagliano, L. Crystallization and preliminary X-ray crystallographic analysis of Sulfolobus solfataricus thioredoxin reductase (2005), Acta Crystallogr. Sect. F, 61, 906-909.
[Gray 2007] Gray, J.P.; Heck, D.E.; Mishin, V.; Smith, P.J.; Hong, J.Y.; Thiruchelvam, M.; Cory-Slechta, D.A.; Laskin, D.L.; Laskin, J.D. Paraquat increases cyanide-insensitive respiration in murine lung epithelial cells by activating an NAD(P)H: paraquat oxidoreductase: Identification of the enzyme as thioredoxin reductase (2007), J. Biol. Chem., 282, 7939-7949.
[Alkhalfioui 2006] Alkhalfioui, F.; Renard, M.; Montrichard, F. Unique properties of NADP-thioredoxin reductase C in legumes (2006), J. Exp. Bot., 58, 969-978.
[Biterova 2005] Biterova, E.I.; Turanov, A.A.; Gladyshev, V.N.; Barycki, J.J. Crystal structures of oxidized and reduced mitochondrial thioredoxin reductase provide molecular details of the reaction mechanism (2005), Proc. Natl. Acad. Sci. USA, 102, 15018-15023.
[Ruocco 2004] Ruocco, M.R.; Ruggiero, A.; Masullo, L.; Arcari, P.; Masullo, M. A 35 kDa NAD(P)H oxidase previously isolated from the archaeon Sulfolobus solfataricus is instead a thioredoxin reductase. (2004), Biochimie, 86, 883-892.
[Eckenroth 2007a] Eckenroth, B.E.; Rould, M.A.; Hondal, R.J.; Everse, S.J. Structural and biochemical studies reveal differences in the catalytic mechanisms of mammalian and Drosophila melanogaster thioredoxin reductases (2007), Biochemistry, 46, 4694-4705.
[Cheng 2007] Cheng, Z.; Arscott, L.D.; Ballou, D.P.; Williams, C.H. The relationship of the redox potentials of thioredoxin and thioredoxin reductase from Drosophila melanogaster to the enzymatic mechanism: reduced thioredoxin is the reductant of glutathione in Drosophila (2007), Biochemistry, 46, 7875-7885.
[Eckenroth 2007b] Eckenroth, B.E.; Lacey, B.M.; Lothrop, A.P.; Harris, K.M.; Hondal, R.J. Investigation of the C-terminal redox center of high-Mr thioredoxin reductase by protein engineering and semisynthesis (2007), Biochemistry, 46, 9472-9483.
[Hernandez 2008] Hernandez, H.H.; Jaquez, O.A.; Hamill, M.J.; Elliott, S.J.; Drennan, C.L. Thioredoxin Reductase from Thermoplasma acidophilum: A New Twist on Redox Regulation (2008), Biochemistry, 47, 9728-9737.
[Hu 2007] Hu, Y.; Urig, S.; Koncarevic, S.; Wu, X.; Fischer, M.; Rahlfs, S.; Mersch-Sundermann, V.; Becker, K. Glutathione- and thioredoxin-related enzymes are modulated by sulfur-containing chemopreventive agents (2007), Biol. Chem., 388, 1069-1081.
[Qiu 2008] Qiu, X.; Liu, Z.; Shao, W.Y.; Liu, X.; Jing, D.P.; Yu, Y.J.; An, L.K.; Huang, S.L.; Bu, X.Z.; Huang, Z.S.; Gu, L.Q. Synthesis and evaluation of curcumin analogues as potential thioredoxin reductase inhibitors (2008), Bioorg. Med. Chem., 16, 8035-8041.
[Liu 2008] Liu, Z.; Du, Z.Y.; Huang, Z.S.; Lee, K.S.; Gu, L.Q. Inhibition of thioredoxin reductase by curcumin analogs (2008), Biosci. Biotechnol. Biochem., 72, 2214-2218.
[Wang 2008] Wang, X.; Zhang, J.; Xu, T. Thioredoxin reductase inactivation as a pivotal mechanism of ifosfamide in cancer therapy (2008), Eur. J. Pharmacol., 579, 66-73.
[Chew 2008] Chew, E.H.; Lu, J.; Bradshaw, T.D.; Holmgren, A. Thioredoxin reductase inhibition by antitumor quinols: a quinol pharmacophore effect correlating to antiproliferative activity (2008), FASEB J., 22, 2072-2083.
[Stenbaek 2008] Stenbaek, A.; Hansson, A.; Wulff, R.P.; Hansson, M.; Dietz, K.J.; Jensen, P.E. NADPH-dependent thioredoxin reductase and 2-Cys peroxiredoxins are needed for the protection of Mg-protoporphyrin monomethyl ester cyclase (2008), FEBS Lett., 582, 2773-2778.
[Arias 2007] Arias, D.G.; Gutierrez, C.E.; Iglesias, A.A.; Guerrero, S.A. Thioredoxin-linked metabolism in Entamoeba histolytica (2007), Free Radic. Biol. Med., 42, 1496-1505.
[Marzano 2007] Marzano, C.; Gandin, V.; Folda, A.; Scutari, G.; Bindoli, A.; Rigobello, M.P. Inhibition of thioredoxin reductase by auranofin induces apoptosis in cisplatin-resistant human ovarian cancer cells (2007), Free Radic. Biol. Med., 42, 872-881.
[Arias 2008] Arias, D.G.; Carranza, P.G.; Lujan, H.D.; Iglesias, A.A.; Guerrero, S.A. Immunolocalization and enzymatic functional characterization of the thioredoxin system in Entamoeba histolytica (2008), Free Radic. Biol. Med., 45, 32-39.
[Sordillo 2007] Sordillo, L.M.; OBoyle, N.; Gandy, J.C.; Corl, C.M.; Hamilton, E. Shifts in thioredoxin reductase activity and oxidant status in mononuclear cells obtained from transition dairy cattle (2007), J. Dairy Sci., 90, 1186-1192.
[Serrano 2007] Serrano, L.M.; Molenaar, D.; Wels, M.; Teusink, B.; Bron, P.A.; de Vos, W.M.; Smid, E.J. Thioredoxin reductase is a key factor in the oxidative stress response of Lactobacillus plantarum WCFS1 (2007), Microb. Cell Fact., 6, 29.
[Reyes 2008] Reyes, D.Y.; Zuber, P. Activation of transcription initiation by Spx: formation of transcription complex and identification of a Cis-acting element required for transcriptional activation (2008), Mol. Microbiol., 69, 765-779.
[Shahpiri 2008] Shahpiri, A.; Svensson, B.; Finnie, C. The NADPH-dependent thioredoxin reductase/thioredoxin system in germinating barley seeds: gene expression, protein profiles, and interactions between isoforms of thioredoxin h and thioredoxin reductase (2008), Plant Physiol., 146, 789-799.
[Angelucci 2008] Angelucci, F.; Miele, A.E.; Boumis, G.; Dimastrogiovanni, D.; Brunori, M.; Bellelli, A. Glutathione reductase and thioredoxin reductase at the crossroad: the structure of Schistosoma mansoni thioredoxin glutathione reductase (2008), Proteins, 72, 936-945.
[Zhang 2008b] Zhang, J.; Wang, H.; Peng, D.; Taylor, E.W. Further insight into the impact of sodium selenite on selenoenzymes: high-dose selenite enhances hepatic thioredoxin reductase 1 activity as a consequence of liver injury (2008), Toxicol. Lett., 176, 223-229.
[Sueoka 2009] Sueoka, K.; Yamazaki, T.; Hiyama, T.; Nakamoto, H. The NADPH thioredoxin reductase C functions as an electron donor to 2-Cys peroxiredoxin in a thermophilic cyanobacterium Thermosynechococcus elongatus BP-1 (2009), Biochem. Biophys. Res. Commun., 380, 520-524.
[Huang 2008] Huang, H.H.; Arscott, L.D.; Ballou, D.P.; Williams, C.H. Function of Glu-469 in the acid-base catalysis of thioredoxin reductase from Drosophila melanogaster (2008), Biochemistry, 47, 12769-12776.
[Lacey 2008] Lacey, B.M.; Eckenroth, B.E.; Flemer, S.; Hondal, R.J. Selenium in thioredoxin reductase: a mechanistic perspective (2008), Biochemistry, 47, 12810-12821.
[Conrad 2009] Conrad, M. Transgenic mouse models for the vital selenoenzymes cytosolic thioredoxin reductase, mitochondrial thioredoxin reductase and glutathione peroxidase 4 (2009), Biochim. Biophys. Acta, 1790, 1575-1585.
[Arner 2009] Arner, E.S. Focus on mammalian thioredoxin reductases--important selenoproteins with versatile functions (2009), Biochim. Biophys. Acta, 1790, 495-526.
[Zhang 2009] Zhang, Z.; Bao, R.; Zhang, Y.; Yu, J.; Zhou, C.Z.; Chen, Y. Crystal structure of Saccharomyces cerevisiae cytoplasmic thioredoxin reductase Trr1 reveals the structural basis for species-specific recognition of thioredoxin (2009), Biochim. Biophys. Acta, 1794, 124-128.
[Ruggiero 2009] Ruggiero, A.; Masullo, M.; Ruocco, M.R.; Grimaldi, P.; Lanzotti, M.A.; Arcari, P.; Zagari, A.; Vitagliano, L. Structure and stability of a thioredoxin reductase from Sulfolobus solfataricus: a thermostable protein with two functions (2009), Biochim. Biophys. Acta, 1794, 554-562.
[Du 2009] Du, Y.; Wu, Y.; Cao, X.; Cui, W.; Zhang, H.; Tian, W.; Ji, M.; Holmgren, A.; Zhong, L. Inhibition of mammalian thioredoxin reductase by black tea and its constituents: implications for anticancer actions (2009), Biochimie, 91, 434-444.
[Wang 2009] Wang, Y.; Zhang, X.; Liu, Q.; Ai, C.; Mo, H.; Zeng, J. Expression, purification and molecular structure modeling of thioredoxin (Trx) and thioredoxin reductase (TrxR) from Acidithiobacillus ferrooxidans (2009), Curr. Microbiol., 59, 35-41.
[Volonte 2009] Volonte, D.; Galbiati, F. Inhibition of thioredoxin reductase 1 by caveolin 1 promotes stress-induced premature senescence (2009), EMBO Rep., 10, 1334-1340.
[Rengby 2009] Rengby, O.; Cheng, Q.; Vahter, M.; Joernvall, H.; Arner, E.S. Highly active dimeric and low-activity tetrameric forms of selenium-containing rat thioredoxin reductase 1 (2009), Free Radic. Biol. Med., 46, 893-904.
[Eriksson 2009] Eriksson, S.E.; Prast-Nielsen, S.; Flaberg, E.; Szekely, L.; Arner, E.S. High levels of thioredoxin reductase 1 modulate drug-specific cytotoxic efficacy (2009), Free Radic. Biol. Med., 47, 1661-1671.
[Chew 2010] Chew, E.H.; Nagle, A.A.; Zhang, Y.; Scarmagnani, S.; Palaniappan, P.; Bradshaw, T.D.; Holmgren, A.; Westwell, A.D. Cinnamaldehydes inhibit thioredoxin reductase and induce Nrf2: potential candidates for cancer therapy and chemoprevention (2010), Free Radic. Biol. Med., 48, 98-111.
[Ballal 2010] Ballal, A.; Manna, A.C. Control of thioredoxin reductase (trxB) transcription by SarA in Staphylococcus aureus (2010), J. Bacteriol., 192, 336-345.
[Araie 2008] Araie, H.; Suzuki, I.; Shiraiwa, Y. Identification and characterization of a selenoprotein, thioredoxin reductase, in a unicellular marine haptophyte alga, Emiliania huxleyi (2008), J. Biol. Chem., 283, 35329-35336.
[Cheng 2009] Cheng, Q.; Sandalova, T.; Lindqvist, Y.; Arner, E.S. Crystal structure and catalysis of the selenoprotein thioredoxin reductase 1 (2009), J. Biol. Chem., 284, 3998-4008.
[Potter 2009] Potter, A.J.; Kidd, S.P.; Edwards, J.L.; Falsetta, M.L.; Apicella, M.A.; Jennings, M.P.; McEwan, A.G. Thioredoxin reductase is essential for protection of Neisseria gonorrhoeae against killing by nitric oxide and for bacterial growth during interaction with cervical epithelial cells (2009), J. Infect. Dis., 199, 227-235.
[Greetham 2009] Greetham, D.; Grant, C.M. Antioxidant activity of the yeast mitochondrial one-Cys peroxiredoxin is dependent on thioredoxin reductase and glutathione in vivo (2009), Mol. Cell. Biol., 29, 3229-3240.
[Kirchsteiger 2009] Kirchsteiger, K.; Pulido, P.; Gonzalez, M.; Cejudo, F.J. NADPH thioredoxin reductase C controls the redox status of chloroplast 2-Cys peroxiredoxins in Arabidopsis thaliana (2009), Mol. Plant, 2, 298-307.
[Perez-Ruiz 2009b] Perez-Ruiz, J.M.; Gonzalez, M.; Spinola, M.C.; Sandalio, L.M.; Cejudo, F.J. The quaternary structure of NADPH thioredoxin reductase C is redox-sensitive (2009), Mol. Plant, 2, 457-467.
[Hondal 2011] Hondal, R.J.; Ruggles, E.L. Differing views of the role of selenium in thioredoxin reductase (2011), Amino Acids, 41, 73-89.
[Tibodeau 2009] Tibodeau, J.; Benson, L.; Isham, C.; Owen, W.; Bible, K. The anticancer agent chaetocin is a competitive substrate and inhibitor of thioredoxin reductase (2009), Antioxid. Redox Signal., 11, 1097-1106.
[Liu 2009] Liu, Z.B.; Shen, X. Thioredoxin reductase 1 upregulates MCP-1 release in human endothelial cells (2009), Biochem. Biophys. Res. Commun., 386, 703-708.
[Holmgren 2010] Holmgren, A.; Lu, J. Thioredoxin and thioredoxin reductase: current research with special reference to human disease (2010), Biochem. Biophys. Res. Commun., 396, 120-124.
[Turanov 2010a] Turanov, A.A.; Kehr, S.; Marino, S.M.; Yoo, M.H.; Carlson, B.A.; Hatfield, D.L.; Gladyshev, V.N. Mammalian thioredoxin reductase 1: roles in redox homoeostasis and characterization of cellular targets (2010), Biochem. J., 430, 285-293.
[Stoner 2009] Stoner, C.S.; Pearson, G.D.; Koc, A.; Merwin, J.R.; Lopez, N.I.; Merrill, G.F. Effect of thioredoxin deletion and p53 cysteine replacement on human p53 activity in wild-type and thioredoxin reductase null yeast (2009), Biochemistry, 48, 9156-9169.
[Damdimopoulou 2009] Damdimopoulou, P.E.; Miranda-Vizuete, A.; Arner, E.S.; Gustafsson, J.A.; Damdimopoulos, A.E. The human thioredoxin reductase-1 splice variant TXNRD1_v3 is an atypical inducer of cytoplasmic filaments and cell membrane filopodia (2009), Biochim. Biophys. Acta, 1793, 1588-1596.
[Singh 2009] Singh, D.V.; Misra, K. Curcuminoids as inhibitors of thioredoxin reductase: a receptor based pharmacophore study with distance mapping of the active site (2009), Bioinformation, 4, 187-192.
[Wagner 2010] Wagner, C.; Sudati, J.H.; Nogueira, C.W.; Rocha, J.B. In vivo and in vitro inhibition of mice thioredoxin reductase by methylmercury (2010), Biometals, 23, 1171-1177.
[Sorrentino 2011] Sorrentino, F.; Karioti, A.; Gratteri, P.; Rigobello, M.P.; Scutari, G.; Messori, L.; Bindoli, A.; Chioccioli, M.; Gabbiani, C.; Bergonzi, M.C.; Bilia, A.R. Hypericins and thioredoxin reductase: Biochemical and docking studies disclose the molecular basis for effective inhibition by naphthodianthrones (2011), Bioorg. Med. Chem., 19, 631-641.
[Javvadi 2010] Javvadi, P.; Hertan, L.; Kosoff, R.; Datta, T.; Kolev, J.; Mick, R.; Tuttle, S.W.; Koumenis, C. Thioredoxin reductase-1 mediates curcumin-induced radiosensitization of squamous carcinoma cells (2010), Cancer Res., 70, 1941-1950.
[Vergara 2010] Vergara, E.; Casini, A.; Sorrentino, F.; Zava, O.; Cerrada, E.; Rigobello, M.P.; Bindoli, A.; Laguna, M.; Dyson, P.J. Anticancer therapeutics that target selenoenzymes: synthesis, characterization, in vitro cytotoxicity, and thioredoxin reductase inhibition of a series of gold(I) complexes containing hydrophilic phosphine ligands (2010), ChemMedChem, 5, 96-102.
[Carvalho 2011] Carvalho, C.M.; Lu, J.; Zhang, X.; Arner, E.S.; Holmgren, A. Effects of selenite and chelating agents on mammalian thioredoxin reductase inhibited by mercury: implications for treatment of mercury poisoning (2011), FASEB J., 25, 370-381.
[Myers 2009] Myers, J.M.; Myers, C.R. The effects of hexavalent chromium on thioredoxin reductase and peroxiredoxins in human bronchial epithelial cells (2009), Free Radic. Biol. Med., 47, 1477-1485.
[Prast-Nielsen 2010] Prast-Nielsen, S.; Cebula, M.; Pader, I.; Arner, E.S. Noble metal targeting of thioredoxin reductase--covalent complexes with thioredoxin and thioredoxin-related protein of 14 kDa triggered by cisplatin (2010), Free Radic. Biol. Med., 49, 1765-1778.
[Mandal 2010] Mandal, P.K.; Seiler, A.; Perisic, T.; Koelle, P.; Banjac Canak, A.; Foerster, H.; Weiss, N.; Kremmer, E.; Lieberman, M.W.; Bannai, S.; Kuhlencordt, P.; Sato, H.; Bornkamm, G.W.; Conrad, M. System x(c)- and thioredoxin reductase 1 cooperatively rescue glutathione deficiency (2010), J. Biol. Chem., 285, 22244-22253.
[Angelucci 2010] Angelucci, F.; Dimastrogiovanni, D.; Boumis, G.; Brunori, M.; Miele, A.E.; Saccoccia, F.; Bellelli, A. Mapping the catalytic cycle of Schistosoma mansoni thioredoxin glutathione reductase by X-ray crystallography (2010), J. Biol. Chem., 285, 32557-32567.
[Lo 2009] Lo, Y.C.; Ko, T.P.; Su, W.C.; Su, T.L.; Wang, A.H. Terpyridine-platinum(II) complexes are effective inhibitors of mammalian topoisomerases and human thioredoxin reductase 1 (2009), J. Inorg. Biochem., 103, 1082-1092.
[Kapoor 2009] Kapoor, G.; Banyal, H.S. Glutathione reductase and thioredoxin reductase: novel antioxidant enzymes from Plasmodium berghei (2009), Korean J. Parasitol., 47, 421-424.
[Rigobello 2010] Rigobello, M.P.; Bindoli, A. Mitochondrial thioredoxin reductase purification, inhibitor studies, and role in cell signaling (2010), Methods Enzymol., 474, 109-122.
[Turanov 2010b] Turanov, A.A.; Hatfield, D.L.; Gladyshev, V.N. Characterization of protein targets of mammalian thioredoxin reductases (2010), Methods Enzymol., 474, 245-254.
[Yan 2009] Yan, C.; Shieh, B.; Reigan, P.; Zhang, Z.; Colucci, M.A.; Chilloux, A.; Newsome, J.J.; Siegel, D.; Chan, D.; Moody, C.J.; Ross, D. Potent activity of indolequinones against human pancreatic cancer: identification of thioredoxin reductase as a potential target (2009), Mol. Pharmacol., 76, 163-172.
[Hudson 2010] Hudson, A.L.; Sotirchos, I.M.; Davey, M.W. Substrate specificity of the mitochondrial thioredoxin reductase of the parasitic nematode Haemonchus contortus (2010), Parasitol. Res., 107, 487-493.
[Lepistoe 2009] Lepistoe, A.; Kangasjaervi, S.; Luomala, E.M.; Brader, G.; Sipari, N.; Keraenen, M.; Keinaenen, M.; Rintamaeki, E. Chloroplast NADPH-thioredoxin reductase interacts with photoperiodic development in Arabidopsis (2009), Plant Physiol., 149, 1261-1276.
[Negri 2010] Negri, A.; Rodriguez-Larrea, D.; Marco, E.; Jimenez-Ruiz, A.; Sanchez-Ruiz, J.; Gago, F. Protein-protein interactions at an enzyme-substrate interface: Characterization of transient reaction intermediates throughout a full catalytic cycle of Escherichia coli thioredoxin reductase (2010), Proteins Struct. Funct. Bioinform., 78, 36-51.
[Jacquot 2009] Jacquot, J.P.; Eklund, H.; Rouhier, N.; Schuermann, P. Structural and evolutionary aspects of thioredoxin reductases in photosynthetic organisms (2009), Trends Plant Sci., 14, 336-343.
[Kapoor 2011] Kapoor, G.; Banyal, H. Purification and characterization of Plasmodium berghei thioredoxin reductase (2011), Asian-australas. J. Anim. Sci., 5, 145-152.
[Snider 2010] Snider, G.; Grout, L.; Ruggles, E.L.; Hondal, R.J. Methaneseleninic acid is a substrate for truncated mammalian thioredoxin reductase: implications for the catalytic mechanism and redox signaling (2010), Biochemistry, 49, 10329-10338.
[Oliveira 2010] Oliveira, M.A.; Discola, K.F.; Alves, S.V.; Medrano, F.J.; Guimaraes, B.G.; Netto, L.E. Insights into the specificity of thioredoxin reductase-thioredoxin interactions. A structural and functional investigation of the yeast thioredoxin system (2010), Biochemistry, 49, 3317-3326.
[Wulff 2011] Wulff, R.P.; Lundqvist, J.; Rutsdottir, G.; Hansson, A.; Stenbaek, A.; Elmlund, D.; Elmlund, H.; Jensen, P.E.; Hansson, M. The activity of barley NADPH-dependent thioredoxin reductase C is independent of the oligomeric state of the protein: tetrameric structure determined by cryo-electron microscopy (2011), Biochemistry, 50, 3713-3723.
[Arias 2012] Arias, D.G.; Regner, E.L.; Iglesias, A.A.; Guerrero, S.A. Entamoeba histolytica thioredoxin reductase: molecular and functional characterization of its atypical properties (2012), Biochim. Biophys. Acta, 1820, 1859-1866.
[Dai 2011] Dai, C.; Wang, M.H. Isolation and characterization of thioredoxin and NADPH-dependent thioredoxin reductase from tomato (Solanum lycopersicum) (2011), BMB Rep., 44, 692-697.
[Yuan 2010] Yuan, L.; Kim, H. Characterization of human cytosolic thioredoxin reductase by site-specific mutagenesis (2010), Bull. Korean Chem. Soc., 31, 3515-3516.
[Nair 2012] Nair, P.M.; Choi, J. Characterization and transcriptional regulation of thioredoxin reductase 1 on exposure to oxidative stress inducing environmental pollutants in Chironomus riparius (2012), Comp. Biochem. Physiol. B, 161, 134-139.
[Yang 2010b] Yang, X.; Ma, K. Characterization of a thioredoxin-thioredoxin reductase system from the hyperthermophilic bacterium Thermotoga maritima (2010), J. Bacteriol., 192, 1370-1376.
[Seo 2010] Seo, H.J.; Lee, Y.N. Characterization of Deinococcus radiophilus thioredoxin reductase active with both NADH and NADPH (2010), J. Microbiol., 48, 637-643.
[Tamaki 2015] Tamaki, S.; Maruta, T.; Sawa, Y.; Shigeoka, S.; Ishikawa, T. Biochemical and physiological analyses of NADPH-dependent thioredoxin reductase isozymes in Euglena gracilis (2015), Plant Sci., 236, 29-36 .
[Kirkensgaard 2014] Kirkensgaard, K.; Hagglund, P.; Shahpiri, A.; Finnie, C.; Henriksen, A.; Svensson, B. A novel twist on molecular interactions between thioredoxin and nicotinamide adenine dinucleotide phosphate-dependent thioredoxin reductase (2014), Proteins, 82, 607-619 .
[Kashima 2003] Kashima, Y.; Ishikawa, K. A hyperthermostable novel protein-disulfide oxidoreductase is reduced by thioredoxin reductase from hyperthermophilic archaeon Pyrococcus horikoshii (2003), Arch. Biochem. Biophys., 418, 179-185 .
[Mikheyeva 2019] Mikheyeva, I.; Thomas, J.; Kolar, S.; Corvaglia, A.; Gaia, N.; Leo, S.; Francois, P.; Liu, G.; Rawat, M.; Cheung, A. YpdA, a putative bacillithiol disulfide reductase, contributes to cellular redox homeostasis and virulence in Staphylococcus aureus (2019), Mol. Microbiol., 111, 1039-1056 .
[Cejudo 2021] Cejudo, F.J.; Gonzalez, M.C.; Perez-Ruiz, J.M. Redox regulation of chloroplast metabolism (2021), Plant Physiol., 186, 9-21 .
[Montrichard 2019] Montrichard, F.; Frendo, P.; Rey, P.; Buchanan, B. Role of thioredoxins and NADP-thioredoxin reductases in legume seeds and seedlings (2019), The Model Legume Medicago truncatula (ed. de Bruijn F.), 2019, 80-91 .